MNXR171838: reaction in the MetaNetX namespace

Reaction: adenosine(1832) in 18S rRNA (MNXM1091215) + S-adenosyl-L-methionine (MNXM1363767) = N(6)-methyladenosine(1832) in 18S rRNA (MNXM1091216) + S-adenosyl-L-homocysteine (MNXM1102167)
Not balanced or not checked.
Compounds:
- adenosine(1832) in 18S rRNA (MNXM1091215; rheaG:16144)
- S-adenosyl-L-methionine (MNXM1363767; chebi:59789), C15H23N6O5S, charge 1, SMILES C[S+](CC[C@H]([NH3+])C(=O)[O-])C[C@H]1O[C@@H](N2C=NC3=C2N=CN=C3N)[C@H](O)[C@@H]1O
- N(6)-methyladenosine(1832) in 18S rRNA (MNXM1091216; rheaG:16145)
- S-adenosyl-L-homocysteine (MNXM1102167; chebi:57856), C14H20N6O5S, charge 0, SMILES NC1=NC=NC2=C1N=CN2[C@@H]1O[C@H](CSCC[C@H]([NH3+])C(=O)[O-])[C@@H](O)[C@H]1O

The same reaction in each source database:
- Rhea 62612: adenosine(1832) in 18S rRNA + S-adenosyl-L-methionine = N(6)-methyladenosine(1832) in 18S rRNA + S-adenosyl-L-homocysteine + H(+)
